Regulon: EutR regulon
Organism: Pseudomonas putida KT2440
Source: RegPrecise 3
Regulator type: Transcription factor
Size: 8 genes in 3 operons
Method: comparative genomics reconstruction; positions are relative to the first gene's start codon
Biological process: Ectoine utilization
Regulator family: GntR/MocR
Regulator locus tag: PP4429
Regulog: EutR - Pseudomonadaceae

Regulated operons:
- eutB-eutC-eutD. Site: ATTGCCCTAGTACATT at -74 (score 4.9). Genes: eutB (PP4430): ectoine utilization protein, threonine dehydratase (EC 4.3.1.19); eutC (PP4431): ectoine utilization protein EutC; eutD (PP4432): ectoine utilization protein EutD, dipeptidase.
- ehuB-ehuC-ehuD-ehuA. Site: ATTGTCCTAGTGCAAT at -184 (score 5.1). Genes: ehuB (PP4428): ectoine/hydroxyectoine ABC transporter, solute-binding protein; ehuC (PP4427): ectoine/hydroxyectoine ABC transporter, permease protein EhuC; ehuD (PP4426): ectoine/hydroxyectoine ABC transporter, permease protein EhuD; ehuA (PP4425): ectoine/hydroxyectoine ABC transporter, ATP-binding protein.
- eutR. Site: ATTGCACTAGGACAAT at -75 (score 5.1). Genes: eutR (PP4429): Transcriptional regulator of ectoine utilization, GntR family.
